# SLC18A2
Type: protein
Organism: Homo sapiens
Identifier: Q05940
Protein name: Synaptic vesicular amine transporter

Targets:
1. SLC18A2 up-regulates the activity of BLOC-1 (complex) by binding. PMID 23805129
2. SLC18A2 up-regulates the quantity of dopamine (small molecule) by relocalization. PMID 30465801